Left side:
- S-sulfanylglutathione [S-sulfanylglutathionate(1−)]: CHEBI:58905; formula C10H16N3O6S2, charge -1; SMILES [NH3+][C@@H](CCC(=O)N[C@@H](CSS)C(=O)NCC(=O)[O-])C(=O)[O-]
- O2 [dioxygen]: CHEBI:15379; formula O2, charge 0; SMILES O=O
Right side:
- glutathione S,S-dioxide [glutathione S-sulfinate(2−)]: CHEBI:85586; formula C10H15N3O8S2, charge -2; SMILES [NH3+][C@@H](CCC(=O)N[C@@H](CSS(=O)[O-])C(=O)NCC(=O)[O-])C(=O)[O-]
- H(+) [hydron]: CHEBI:15378; formula H, charge 1; SMILES [H+]
Reaction SMILES (left to right): [NH3+][C@@H](CCC(=O)N[C@@H](CSS)C(=O)NCC(=O)[O-])C(=O)[O-].O=O>>[NH3+][C@@H](CCC(=O)N[C@@H](CSS(=O)[O-])C(=O)NCC(=O)[O-])C(=O)[O-].[H+]
Status: approved, chemically balanced.

Literature: PMID:23144459, PMID:19136963, PMID:22786886, PMID:12855721, PMID:25596185, PMID:24389926

These participants make up RHEA:13061: S-sulfanylglutathione + O2 = glutathione S,S-dioxide + H(+)
Cross-references: MetaCyc FESGSHTHIO-RXN; KEGG R11946
Comment: RHEA:13061 part of RHEA:12981
